Adult Rat Left Ventricular Myocyte Model, 2001 (CellML model)

Publication: PMID 11720973

This CellML version of the model represents the endocardial cell. The model has been checked in COR, OpenCell and JSim and it runs in all three to recreate the published results. The units have been checked and are consistent. Thank you to Frank Sachse for his helpful feedback and careful code checking.
ABSTRACT: Mathematical models were developed to reconstruct the action potentials (AP) recorded in epicardial and endocardial myocytes isolated from the adult rat left ventricle. The main goal was to obtain additional insight into the ionic mechanisms responsible for the transmural AP heterogeneity. The simulation results support the hypothesis that the smaller density and the slower reactivation kinetics of the Ca(2+)-independent transient outward K(+) current (I(t)) in the endocardial myocytes can account for the longer action potential duration (APD), and more prominent rate dependence in that cell type. The larger density of the Na(+) current (I(Na)) in the endocardial myocytes results in a faster upstroke (dV/dt(max)). This, in addition to the smaller magnitude of I(t), is responsible for the larger peak overshoot of the simulated endocardial AP. The prolonged APD in the endocardial cell also leads to an enhanced amplitude of the sustained K(+) current (I(ss)), and a larger influx of Ca(2+) ions via the L-type Ca(2+) current (I(CaL)). The latter results in an increased sarcoplasmic reticulum (SR) load, which is mainly responsible for the higher peak systolic value of the Ca(2+) transient [Ca(2+)](i), and the resultant increase in the Na(+)-Ca(2+) exchanger (I(NaCa)) activity, associated with the simulated endocardial AP. In combination, these calculations provide novel, quantitative insights into the repolarization process and its naturally occurring transmural variations in the rat left ventricle.
The complete original paper reference is cited below:
A Mathematical Model of Action Potential Heterogeneity in Adult Rat Left Ventricular Myocytes, Sandeep V. Pandit, Robert B. Clark, Wayne R. Giles and Semahat S. Demir, 2001, Biophysical Journal , 81, 3029-3051. PubMed ID: 11720973

Component inward_rectifier
  i_K1 = (48 / (exp((V + 37) / 25) + exp((V + 37) / (-25))) + 10) * 0.0001 / (1 + exp((V - (E_K + 76.77)) / (-17))) + g_K1 * (V - (E_K + 1.73)) / ((1 + exp(1.613 * F * (V - (E_K + 1.73)) / (R * T))) * (1 + exp((K_o - 0.9988) / (-0.124))))
Component L_type_Ca_channel_Ca_inact_gate
  Ca_inact_infinity = 1 / (1 + Ca_ss / 0.01)
  d(Ca_inact)/dtime = (Ca_inact_infinity - Ca_inact) / tau_Ca_inact
Component hyperpolarisation_activated_current
  f_K = 1 - f_Na
  i_f_Na = g_f * y * f_Na * (V - E_Na)
  i_f_K = g_f * y * f_K * (V - E_K)
  i_f = i_f_Na + i_f_K
Component hyperpolarisation_activated_current_y_gate
  y_infinity = 1 / (1 + exp((V + 138.6) / 10.48))
  tau_y = 1 / (0.11885 * exp((V + 80) / 28.37) + 0.5623 * exp((V + 80) / (-14.19)))
  d(y)/dtime = (y_infinity - y) / tau_y
Component Ca_independent_transient_outward_K_current_s_gate
  s_infinity = 1 / (1 + exp((V + 45.3) / 6.8841))
  tau_s_endo = 0.55 * exp(-((V + 70) / 25)^2) + 0.049
  d(s)/dtime = (s_infinity - s) / tau_s_endo
Component sodium_current
  g_Na_endo = 1.33 * g_Na
  E_Na = R * T / F * ln(Na_o / Na_i)
  i_Na = g_Na_endo * m^3 * h * j * (V - E_Na)
Component sarcolemmal_calcium_pump_current
  i_Ca_P = i_Ca_P_max * Ca_i / (Ca_i + 0.0004)
Component intracellular_and_SR_Ca_fluxes
  J_tr = (Ca_NSR - Ca_JSR) / tau_tr
  J_xfer = (Ca_ss - Ca_i) / tau_xfer
  J_HTRPNCa = k_htrpn_plus * Ca_i * (HTRPN_tot - HTRPNCa) - k_htrpn_minus * HTRPNCa
  d(HTRPNCa)/dtime = k_htrpn_plus * Ca_i * (HTRPN_tot - HTRPNCa) - k_htrpn_minus * HTRPNCa
  J_LTRPNCa = k_ltrpn_plus * Ca_i * (LTRPN_tot - LTRPNCa) - k_ltrpn_minus * LTRPNCa
  d(LTRPNCa)/dtime = k_ltrpn_plus * Ca_i * (LTRPN_tot - LTRPNCa) - k_ltrpn_minus * LTRPNCa
  J_trpn = J_HTRPNCa + J_LTRPNCa
Component L_type_Ca_channel_f_12_gate
  f_12_infinity = 1 / (1 + exp((V + 26.7) / 5.4))
  tau_f_12 = 0.041 * exp(-((V + 47) / 12)^2) + 0.08 / (1 + exp((V + 55) / (-5))) + 0.015 / (1 + exp((V + 75) / 25)) + 0.0017
  d(f_12)/dtime = (f_12_infinity - f_12) / tau_f_12
Component SR_Ca_release_channel
  d(P_C1)/dtime = (-k_a_plus) * Ca_ss^n * P_C1 + k_a_minus * P_O1
  d(P_O1)/dtime = k_a_plus * Ca_ss^n * P_C1 - (k_a_minus * P_O1 + k_b_plus * Ca_ss^m * P_O1 + k_c_plus * P_O1) + k_b_minus * P_O2 + k_c_minus * P_C2
  d(P_O2)/dtime = k_b_plus * Ca_ss^m * P_O1 - k_b_minus * P_O2
  d(P_C2)/dtime = k_c_plus * P_O1 - k_c_minus * P_C2
  J_rel = v1 * (P_O1 + P_O2) * (Ca_JSR - Ca_ss)
Component Ca_independent_transient_outward_K_current_r_gate
  r_infinity = 1 / (1 + exp((V + 10.6) / (-11.42)))
  tau_r = 1 / (45.16 * exp(0.03577 * (V + 50)) + 98.9 * exp((-0.1) * (V + 38)))
  d(r)/dtime = (r_infinity - r) / tau_r
Component sodium_current_h_gate
  h_infinity = 1 / (1 + exp((V + 76.1) / 6.07))
  tau_h = {0.0004537 * (1 + exp((-(V + 10.66)) / 11.1)) if V >= -40; otherwise 0.00349 / (0.135 * exp((-(V + 80)) / 6.8) + 3.56 * exp(0.079 * V) + 310000 * exp(0.35 * V))}
  d(h)/dtime = (h_infinity - h) / tau_h
Component SERCA2a_pump
  fb = (Ca_i / K_fb)^N_fb
  rb = (Ca_NSR / K_rb)^N_rb
  J_up = K_SR * (Vmaxf * fb - Vmaxr * rb) / (1 + fb + rb)
Component intracellular_ion_concentrations
  beta_i = 1 / (1 + CMDN_tot * K_mCMDN / (K_mCMDN + Ca_i)^2 + EGTA_tot * K_mEGTA / (K_mEGTA + Ca_i)^2)
  beta_SS = 1 / (1 + CMDN_tot * K_mCMDN / (K_mCMDN + Ca_ss)^2)
  beta_JSR = 1 / (1 + CSQN_tot * K_mCSQN / (K_mCSQN + Ca_JSR)^2)
  d(Ca_i)/dtime = beta_i * (J_xfer - (J_up + J_trpn + (i_B_Ca - 2 * i_NaCa + i_Ca_P) / (2 * V_myo * F)))
  d(Na_i)/dtime = (-(i_Na + i_B_Na + i_NaCa * 3 + i_NaK * 3 + i_f_Na)) / (V_myo * F)
  d(K_i)/dtime = (-(i_ss + i_B_K + i_t + i_K1 + i_f_K + i_NaK * (-2))) / (V_myo * F)
  d(Ca_ss)/dtime = beta_SS * (J_rel * V_JSR / V_SS - J_xfer * V_myo / V_SS - i_Ca_L / (2 * V_SS * F))
  d(Ca_JSR)/dtime = beta_JSR * (J_tr - J_rel)
  d(Ca_NSR)/dtime = J_up * V_myo / V_NSR - J_tr * V_JSR / V_NSR
Component background_currents
  E_Ca = 0.5 * R * T / F * ln(Ca_o / Ca_i)
  i_B_Na = g_B_Na * (V - E_Na)
  i_B_Ca = g_B_Ca * (V - E_Ca)
  i_B_K = g_B_K * (V - E_K)
  i_B = i_B_Na + i_B_Ca + i_B_K
Component L_type_Ca_channel_f_11_gate
  f_11_infinity = 1 / (1 + exp((V + 26.7) / 5.4))
  tau_f_11 = 0.105 * exp(-((V + 45) / 12)^2) + 0.04 / (1 + exp((-V + 25) / 25)) + 0.015 / (1 + exp((V + 75) / 25)) + 0.0017
  d(f_11)/dtime = (f_11_infinity - f_11) / tau_f_11
Component Ca_independent_transient_outward_K_current
  g_t_endo = 0.4647 * g_t
  E_K = R * T / F * ln(K_o / K_i)
  i_t = g_t_endo * r * (a_endo * s + b_endo * s_slow) * (V - E_K)
Component sodium_current_j_gate
  j_infinity = 1 / (1 + exp((V + 76.1) / 6.07))
  tau_j = {0.01163 * (1 + exp((-0.1) * (V + 32))) / exp((-2.535e-07) * V) if V >= -40; otherwise 0.00349 / ((V + 37.78) / (1 + exp(0.311 * (V + 79.23))) * ((-127140) * exp(0.2444 * V) - 3.474e-05 * exp((-0.04391) * V)) + 0.1212 * exp((-0.01052) * V) / (1 + exp((-0.1378) * (V + 40.14))))}
  d(j)/dtime = (j_infinity - j) / tau_j
Component steady_state_outward_K_current_r_ss_gate
  r_ss_infinity = 1 / (1 + exp((V + 11.5) / (-11.82)))
  tau_r_ss = 10 / (45.16 * exp(0.03577 * (V + 50)) + 98.9 * exp((-0.1) * (V + 38)))
  d(r_ss)/dtime = (r_ss_infinity - r_ss) / tau_r_ss
Component sodium_current_m_gate
  m_infinity = 1 / (1 + exp((V + 45) / (-6.5)))
  tau_m = 0.00136 / (0.32 * (V + 47.13) / (1 - exp((-0.1) * (V + 47.13))) + 0.08 * exp((-V) / 11))
  d(m)/dtime = (m_infinity - m) / tau_m
Component L_type_Ca_channel
  i_Ca_L = g_Ca_L * d * ((0.9 + Ca_inact / 10) * f_11 + (0.1 - Ca_inact / 10) * f_12) * (V - E_Ca_L)
Component Ca_independent_transient_outward_K_current_s_slow_gate
  s_slow_infinity = 1 / (1 + exp((V + 45.3) / 6.8841))
  tau_s_slow_endo = 3.3 * exp(-((V + 70) / 30)^2) + 0.049
  d(s_slow)/dtime = (s_slow_infinity - s_slow) / tau_s_slow_endo
Component membrane
  i_Stim = {stim_amplitude if time >= stim_start and time <= stim_end and time - stim_start - floor((time - stim_start) / stim_period) * stim_period <= stim_duration; otherwise 0}
  d(V)/dtime = (-(i_Na + i_Ca_L + i_t + i_ss + i_f + i_K1 + i_B + i_NaK + i_NaCa + i_Ca_P + i_Stim)) / Cm
Component L_type_Ca_channel_d_gate
  d_infinity = 1 / (1 + exp((V + 15.3) / (-5)))
  tau_d = 0.00305 * exp((-0.0045) * (V + 7)^2) + 0.00105 * exp((-0.002) * (V - 18)^2) + 0.00025
  d(d)/dtime = (d_infinity - d) / tau_d
Component Na_Ca_ion_exchanger_current
  i_NaCa = K_NaCa * (Na_i^3 * Ca_o * exp(0.03743 * V * gamma_NaCa) - Na_o^3 * Ca_i * exp(0.03743 * V * (gamma_NaCa - 1))) / (1 + d_NaCa * (Ca_i * Na_o^3 + Ca_o * Na_i^3))
Component steady_state_outward_K_current_s_ss_gate
  s_ss_infinity = 1 / (1 + exp((V + 87.5) / 10.3))
  tau_s_ss = 2.1
  d(s_ss)/dtime = (s_ss_infinity - s_ss) / tau_s_ss
Component sodium_potassium_pump
  sigma = (exp(Na_o / 67.3) - 1) / 7
  i_NaK = i_NaK_max / (1 + 0.1245 * exp((-0.1) * V * F / (R * T)) + 0.0365 * sigma * exp((-V) * F / (R * T))) * K_o / (K_o + K_m_K) / (1 + (K_m_Na / Na_i)^1.5)
Component steady_state_outward_K_current
  i_ss = g_ss * r_ss * s_ss * (V - E_K)